Reaction catalysed:
- adenosylcob(III)inamide + H2O = (R)-1-aminopropan-2-ol + adenosylcob(III)yrate
Rhea reactions: adenosylcob(III)inamide + H2O = (R)-1-aminopropan-2-ol + adenosylcob(III)yrate (RHEA:23504)
Pathways recorded on its proteins:
- Cofactor biosynthesis; dicyanocobinamide salvage pathway (2)

Swiss-Prot proteins (2 in 2 organisms):
- Halobacterium salinarum (strain ATCC 700922 / JCM 11081 / NRC-1) (Halobacterium halobium): cbiZ (Q9HPK9)
- Methanosarcina mazei (strain ATCC BAA-159 / DSM 3647 / Goe1 / Go1 / JCM 11833 / OCM 88) (Methanosarcina frisia): cbiZ (Q8Q0G3)

This is EC 3.5.1.90, adenosylcobinamide hydrolase.
Other names: AdoCbi amidohydrolase; AdoCbi hydrolase
Class: Hydrolases (EC 3.-.-.-) > Acting on carbon-nitrogen bonds, other than peptide bonds (EC 3.5.-.-) > In linear amides (EC 3.5.1.-)
Comments:
- Involved in the salvage pathway of cobinamide in archaea.
- Archaea convert adenosylcobinamide (AdoCbi) into adenosylcobinamide phosphate (AdoCbi-P) in two steps.
- First, the amidohydrolase activity of CbiZ cleaves off the aminopropanol moiety of AdoCbi yielding adenosylcobyric acid (AdoCby); second, AdoCby is converted into AdoCbi-P by the action of EC 6.3.1.10 (CbiB).
